Cell wall polysaccharide biosynthesis in Thermotoga maritima (strain ATCC 43589 / DSM 3109 / JCM 10099 / NBRC 100826 / MSB8)

Class: Cell wall biogenesis

Member: Undecaprenyl-phosphate alpha-N-acetylglucosaminyl 1-phosphate transferase, gene wecA (TM_1549), UniProt Q9X1N5, EC 2.7.8.33
  di-trans,octa-cis-undecaprenyl phosphate + UDP-N-acetyl-alpha-D-glucosamine = N-acetyl-alpha-D-glucosaminyl-di-trans,octa-cis-undecaprenyl diphosphate + UMP [RHEA:28090] PMID:19442646
  Cofactors: Mg(2+), Mn(2+)
  Regulation: Partially inhibited by magnesium at concentration higher than 10 mM and totally inhibited at concentration higher than 250 mM. Also inhibited by tunicamycin, NaCl and KCl.
  Location: Cell membrane; Multi-pass membrane protein
